Tamoxifen
Kryptolebias marmoratus, Comparative Toxicogenomics Database, MeSH D013629

Tamoxifen results in decreased expression of mRNA:
- LHB (PMID 20647052)
- MGMT (PMID 20965277)
- STAR (PMID 21632026)

Tamoxifen results in increased expression of mRNA:
- DMRT1 (PMID 21632026)
- GNRHR (PMID 18280221)
